Reaction class: C1x-C1y:*-O1a:C1x+C1y-C1x+C1y
KEGG reaction class RC00661 (atom-type changes at the reaction centre, the different atoms and the matched atoms)

[Substrate-product pairs]
- Progesterone / 11alpha-Hydroxyprogesterone
- Progesterone / 15beta-Hydroxyprogesterone
- 6-Deoxocastasterone / 6alpha-Hydroxycastasterone
- Taxa-4(20),11(12)-dien-5alpha-acetoxy-10beta-ol / 10beta,14beta-Dihydroxytaxa-4(20),11-dien-5alpha-yl acetate
- beta-Amyrin / Daturadiol
- Chenodeoxycholate / Lithocholic acid
- Gibberellin A4 / Gibberellin A34
- Cortisol / 11-Deoxycortisol
- Ectoine / 5-Hydroxyectoine
- Androstenedione / 7alpha-Hydroxyandrost-4-ene-3,17-dione
- Protopanaxadiol / Protopanaxatriol
- Lithocholic acid / Hyodeoxycholate
- Typhasterol / Castasterone
- Estradiol-17beta / Estriol
- Cyclooctat-9-en-7-ol / Cyclooctat-9-ene-5,7-diol
- Dammarenediol-II / Protopanaxadiol
- Androstenedione / 11beta-Hydroxyandrost-4-ene-3,17-dione
- Progesterone / 11beta-Hydroxyprogesterone
- Corticosterone / 11-Deoxycorticosterone
- Monacolin L acid / Monacolin J acid
- Testosterone / 7alpha-Hydroxytestosterone
- Loganin / Deoxyloganin
- 1-Deoxy-11beta-hydroxypentalenate / 1-Deoxypentalenate
- (+)-Camphor / (+)-exo-5-Hydroxycamphor
- 11-Carbonyl-20beta-hydroxycucurbitadienol / 11-Carbonyl-2beta,20beta-dihydroxycucurbitadienol
- (-)-Camphor / (-)-3-exo-Hydroxycamphor
- Germacrene A acid / 8beta-Hydroxygermacrene A acid
- Procollagen L-proline / Procollagen trans-3-hydroxy-L-proline
- Ecdysone / 2-Deoxyecdysone
- Cholic acid / Deoxycholic acid
- 6-Deoxotyphasterol / 6-Deoxocastasterone
- 2'-Deoxymugineic acid / 3-Epihydroxy-2'-deoxymugineic acid
- Mugineic acid / 3-Epihydroxymugineic acid
- Loganate / 7-Deoxyloganate
- Gibberellin A1 / Gibberellin A8
- L-Hyoscyamine / (6S)-Hydroxyhyoscyamine
- L-Proline / cis-3-Hydroxy-L-proline
- 17alpha,21-Dihydroxypregnenolone / 11beta,17alpha,21-Trihydroxypregnenolone
- 17alpha-Hydroxyprogesterone / 21-Deoxycortisol
- Lithocholic acid / Murideoxycholate
- 22,26-Dihydroxycholesterol / 16alpha,22,26-Trihydroxycholesterol
- Campestanol / 6alpha-Hydroxycampestanol
- Germacrene A acid / 8alpha-Hydroxygermacra-1(10),4,11(13)-trien-12-oate

[Reactions]
- Progesterone + [Reduced NADPH---hemoprotein reductase] + Oxygen <=> 11alpha-Hydroxyprogesterone + [Oxidized NADPH---hemoprotein reductase] + H2O (R02214)
- Progesterone + 2 Reduced [2Fe-2S] ferredoxin + Oxygen <=> 15beta-Hydroxyprogesterone + 2 Oxidized [2Fe-2S] ferredoxin + H2O (R09587)
- 6-Deoxocastasterone + Oxygen + [Reduced NADPH---hemoprotein reductase] <=> 6alpha-Hydroxycastasterone + H2O + [Oxidized NADPH---hemoprotein reductase] (R07450)
- Taxa-4(20),11(12)-dien-5alpha-acetoxy-10beta-ol + Oxygen + NADPH + H+ <=> 10beta,14beta-Dihydroxytaxa-4(20),11-dien-5alpha-yl acetate + NADP+ + H2O (R09867)
- beta-Amyrin + [Reduced NADPH---hemoprotein reductase] + Oxygen <=> Daturadiol + [Oxidized NADPH---hemoprotein reductase] + H2O (R11976)
- Chenodeoxycholate + FADH2 <=> Lithocholic acid + FAD + H2O (R03978)
- Gibberellin A4 + 2-Oxoglutarate + Oxygen <=> Gibberellin A34 + Succinate + CO2 (R06338)
- 11-Deoxycortisol + 2 Reduced ferredoxin + Oxygen + 2 H+ <=> Cortisol + 2 Oxidized ferredoxin + H2O (R02843)
- Ectoine + 2-Oxoglutarate + Oxygen <=> 5-Hydroxyectoine + Succinate + CO2 (R08050)
- Androstenedione + [Reduced NADPH---hemoprotein reductase] + Oxygen <=> 7alpha-Hydroxyandrost-4-ene-3,17-dione + [Oxidized NADPH---hemoprotein reductase] + H2O (R01842)
- Protopanaxadiol + [Reduced NADPH---hemoprotein reductase] + Oxygen <=> Protopanaxatriol + [Oxidized NADPH---hemoprotein reductase] + H2O (R10591)
- Lithocholic acid + [Reduced NADPH---hemoprotein reductase] + Oxygen <=> Hyodeoxycholate + [Oxidized NADPH---hemoprotein reductase] + H2O (R07206)
- Typhasterol + NADPH + H+ + Oxygen <=> Castasterone + NADP+ + H2O (R07470)
- Estradiol-17beta + H+ + Oxygen + NADPH <=> Estriol + NADP+ + H2O (R03089)
- Cyclooctat-9-en-7-ol + Reduced acceptor + Oxygen <=> Cyclooctat-9-ene-5,7-diol + Acceptor + H2O (R12177)
- Dammarenediol-II + [Reduced NADPH---hemoprotein reductase] + Oxygen <=> Protopanaxadiol + [Oxidized NADPH---hemoprotein reductase] + H2O (R10540)
- 2 Reduced adrenal ferredoxin + Androstenedione + Oxygen + 2 H+ <=> 11beta-Hydroxyandrost-4-ene-3,17-dione + 2 Oxidized adrenal ferredoxin + H2O (R02725)
- Progesterone + 2 Reduced ferredoxin + Oxygen + 2 H+ <=> 11beta-Hydroxyprogesterone + 2 Oxidized ferredoxin + H2O (R02218)
- 11-Deoxycorticosterone + 2 Reduced ferredoxin + Oxygen + 2 H+ <=> Corticosterone + 2 Oxidized ferredoxin + H2O (R03851)
- Monacolin L acid + Oxygen + [Reduced NADPH---hemoprotein reductase] <=> Monacolin J acid + [Oxidized NADPH---hemoprotein reductase] + H2O (R10794)
- Testosterone + [Reduced NADPH---hemoprotein reductase] + Oxygen <=> 7alpha-Hydroxytestosterone + [Oxidized NADPH---hemoprotein reductase] + H2O (R02503)
- Deoxyloganin + [Reduced NADPH---hemoprotein reductase] + Oxygen <=> Loganin + [Oxidized NADPH---hemoprotein reductase] + H2O (R03556)
- 1-Deoxypentalenate + 2-Oxoglutarate + Oxygen <=> 1-Deoxy-11beta-hydroxypentalenate + Succinate + CO2 (R10157)
- Reduced putidaredoxin + (+)-Camphor + Oxygen <=> (+)-exo-5-Hydroxycamphor + Oxidized putidaredoxin + H2O (R03818)
- 11-Carbonyl-20beta-hydroxycucurbitadienol + [Reduced NADPH---hemoprotein reductase] + Oxygen <=> 11-Carbonyl-2beta,20beta-dihydroxycucurbitadienol + [Oxidized NADPH---hemoprotein reductase] + H2O (R12832)
- (-)-Camphor + Reduced putidaredoxin + Oxygen <=> (-)-3-exo-Hydroxycamphor + Oxidized putidaredoxin + H2O (R13092)
- Germacrene A acid + [Reduced NADPH---hemoprotein reductase] + Oxygen <=> 8beta-Hydroxygermacrene A acid + [Oxidized NADPH---hemoprotein reductase] + H2O (R12266)
- Procollagen L-proline + 2-Oxoglutarate + Oxygen <=> Procollagen trans-3-hydroxy-L-proline + Succinate + CO2 (R03218)
- 2-Deoxyecdysone <=> Ecdysone (R08135)
- Deoxycholic acid + FAD + H2O <=> Cholic acid + FADH2 (R07220)
- 6-Deoxotyphasterol + NADPH + H+ + Oxygen <=> 6-Deoxocastasterone + NADP+ + H2O (R07474)
- 2'-Deoxymugineic acid + 2-Oxoglutarate + Oxygen <=> 3-Epihydroxy-2'-deoxymugineic acid + Succinate + CO2 (R07187)
- Mugineic acid + 2-Oxoglutarate + Oxygen <=> 3-Epihydroxymugineic acid + Succinate + CO2 (R07186)
- 7-Deoxyloganate + [Reduced NADPH---hemoprotein reductase] + Oxygen <=> Loganate + [Oxidized NADPH---hemoprotein reductase] + H2O (R05832)
- Gibberellin A1 + 2-Oxoglutarate + Oxygen <=> Gibberellin A8 + Succinate + CO2 (R03008)
- L-Hyoscyamine + 2-Oxoglutarate + Oxygen <=> (6S)-Hydroxyhyoscyamine + Succinate + CO2 (R03812)
- L-Proline + 2-Oxoglutarate + Oxygen <=> cis-3-Hydroxy-L-proline + Succinate + CO2 (R09572)
- 17alpha,21-Dihydroxypregnenolone + 2 Reduced ferredoxin + Oxygen + 2 H+ <=> 11beta,17alpha,21-Trihydroxypregnenolone + 2 Oxidized ferredoxin + H2O (R04850)
- 17alpha-Hydroxyprogesterone + 2 Reduced ferredoxin + Oxygen + 2 H+ <=> 21-Deoxycortisol + 2 Oxidized ferredoxin + H2O (R03329)
- Lithocholic acid + [Reduced NADPH---hemoprotein reductase] + Oxygen <=> Murideoxycholate + [Oxidized NADPH---hemoprotein reductase] + H2O (R07203)
- 22,26-Dihydroxycholesterol + 2-Oxoglutarate + Oxygen <=> 16alpha,22,26-Trihydroxycholesterol + Succinate + CO2 (R12848)
- Campestanol + Oxygen + Reduced acceptor <=> 6alpha-Hydroxycampestanol + H2O + Acceptor (R07467)
- Germacrene A acid + [Reduced NADPH---hemoprotein reductase] + Oxygen <=> 8alpha-Hydroxygermacra-1(10),4,11(13)-trien-12-oate + [Oxidized NADPH---hemoprotein reductase] + H2O (R12273)

[Pathways]
- Steroid hormone biosynthesis (rn00140)
- Glycine, serine and threonine metabolism (rn00260)
- Monoterpenoid biosynthesis (rn00902)
- Diterpenoid biosynthesis (rn00904)
- Brassinosteroid biosynthesis (rn00905)
- Pinene, camphor and geraniol degradation (rn00907)
- Tropane, piperidine and pyridine alkaloid biosynthesis (rn00960)
- Insect hormone biosynthesis (rn00981)
- Biosynthesis of various alkaloids (rn00996)
- Biosynthesis of various other secondary metabolites (rn00997)
- Biosynthesis of various antibiotics (rn00998)
- Biosynthesis of various plant secondary metabolites (rn00999)
- Metabolic pathways (rn01100)
- Biosynthesis of secondary metabolites (rn01110)
- Microbial metabolism in diverse environments (rn01120)

[Orthologs]
- steroid 11beta-monooxygenase [EC:1.14.15.4] (K00497)
- gibberellin 2beta-dioxygenase [EC:1.14.11.13] (K04125)
- cytochrome P450 family 1 subfamily A1 [EC:1.14.14.1] (K07408)
- steroid 11beta-monooxygenase / corticosterone 18-monooxygenase [EC:1.14.15.4 1.14.15.5] (K07433)
- brassinosteroid 6-oxygenase [EC:1.14.14.179] (K09590)
- ectoine hydroxylase [EC:1.14.11.55] (K10674)
- ecdysteroid 2-hydroxylase [EC:1.14.-.-] (K10722)
- brassinosteroid 6-oxygenase / brassinolide synthase [EC:1.14.14.179 1.14.14.180] (K12640)
- hyoscyamine (6S)-dioxygenase / 6beta-hydroxyhyoscyamine epoxidase [EC:1.14.11.11 1.14.20.13] (K12692)
- 2'-deoxymugineic-acid 2'-dioxygenase / mugineic-acid 3-dioxygenase [EC:1.14.11.24 1.14.11.25] (K18054)
- 1-deoxypentalenic acid 11beta-hydroxylase [EC:1.14.11.35] (K18056)
- taxoid 14beta-hydroxylase [EC:1.14.13.146] (K20512)
- dammarenediol 12-hydroxylase [EC:1.14.14.120] (K20545)
- protopanaxadiol 6-hydroxylase [EC:1.14.14.121] (K20546)
- typhasterol/6-deoxotyphasterol 2alpha-hydroxylase (K20623)
- dihydromonacolin L/monacolin L hydroxylase [EC:1.14.14.124 1.14.14.125] (K20980)
- steroid 15beta-monooxygenase [EC:1.14.15.8] (K21114)
- camphor 5-monooxygenase [EC:1.14.15.1] (K21569)
- putidaredoxin---NAD+ reductase [EC:1.18.1.5] (K21570)
- cyclooctat-9-en-7-ol 5-monooxygenase [EC:1.14.99.61] (K22997)
- 7-deoxyloganate 7-hydroxylase [EC:1.14.14.85] (K23276)
- 11-carbonyl-20beta-hydroxycucurbitadienol 2-hydroxylase [EC:1.14.14.-] (K25488)
- 22,26-dihydroxycholesterol 16alpha-hydroxylase [EC:1.14.11.-] (K25492)
- brassinosteroid 6-oxygenase / brassinolide synthase [EC:1.14.14.179 1.14.14.180] (K25959)
- putidaredoxin (K26398)
